# A1L3Q1
Organism: Mus musculus

Receptors in cell-cell communication lists:
1. Gfra1 (GDNF family receptor alpha-1): listed by OmniPath ligrecextra; PMID 20350599
2. Gfra2 (GDNF family receptor alpha-2): listed by OmniPath ligrecextra; PMID 32196115
3. Gfra3 (GDNF family receptor alpha-3): listed by OmniPath ligrecextra; PMID 32196115
4. Gfra4 (GDNF family receptor alpha-4): listed by OmniPath ligrecextra; stimulation; PMID 11116144, 11544105
5. Ret (Proto-oncogene tyrosine-protein kinase receptor Ret): listed by OmniPath ligrecextra; stimulation; PMID 11116144
6. Sdc3 (Syndecan-3): listed by OmniPath ligrecextra; PMID 32196115